Relations of Homo sapiens GPC3 in Comparative Toxicogenomics Database, through Pathway Commons
Gene-to-gene relations here were derived automatically, often by joining two papers through a shared chemical. They need not mean that one gene acts on the other.

GPC3 has its expression controlled by NOG [PMID 27188386].
GPC3 is affected by 2,2',4,4'-Tetrabromodiphenyl ether [PMID 31675489]; 2,4,6-tribromophenol [PMID 31675489]; 3,3',5,5'-tetrabromobisphenol A [PMID 31675489]; Arsenic Trioxide [PMID 33634982]; aflatoxin B1 [PMID 27153756]; all-trans-retinoic acid [PMID 23724009]; aristolochic acid A [PMID 33212167]; atrazine [PMID 22378314]; benzo[a]pyrene [PMID 27901495]; benzo[e]pyrene [PMID 30157460]; beta-naphthoflavone [PMID 32858204]; bis(2-ethylhexyl) phthalate [PMID 31163220]; bisphenol A [PMID 30903817, 30951980, 31601247, 34585602, 36232920]; cadmium atom [PMID 35301059]; carbamazepine [PMID 25979313]; cyclosporin A [PMID 25562108, 27989131]; decabromodiphenyl ether [PMID 31675489]; dexamethasone [PMID 25047013]; dorsomorphin [PMID 27188386]; entinostat [PMID 26272509, 27188386]; fulvestrant [PMID 31601247]; gemcitabine [PMID 17039268]; hydroquinone O-beta-D-glucopyranoside [PMID 17103032]; methapyrilene [PMID 30157460]; methylarsonous acid [PMID 22108045, 25177542].
GPC3 is affected by methylmercury chloride [PMID 28001369]; nickel atom [PMID 24768652, 25583101]; panobinostat [PMID 26272509, 27188386]; perfluorooctanoic acid [PMID 26879310]; phenylmercury acetate [PMID 26272509, 27188386]; trichostatin A [PMID 24935251, 26272509, 27188386]; valproic acid [PMID 23179753, 24383497, 24896083, 24935251, 25979313, 26272509 and 2 more]; vorinostat [PMID 26272509, 27188386]; zoledronic acid [PMID 24714768].